ISX (Homo sapiens): relations recorded in Comparative Toxicogenomics Database
Pathway Commons computed the links between genes from records about chemicals. Many just mean that two genes share a chemical or a treatment in the cited papers.

ISX is affected by CGP 52608 [PMID 28238834]; Indeno[1,2,3-cd]pyrene [PMID 35687267]; Tungsten carbide [PMID 20105288]; amiodarone [PMID 19774075]; benzo[a]pyrene [PMID 20106945, 21632981]; cadmium atom [PMID 35301059]; calcitriol [PMID 21592394]; cobalt atom [PMID 20105288]; cyclosporin A [PMID 25562108]; prothioconazole [PMID 35048155]; quercetin [PMID 21632981]; quinolin-8-ol [PMID 21632981]; testosterone [PMID 21592394]; urethane [PMID 28818685].
ISX is in a complex with RORA.